# ykyB

Organism: Bacillus subtilis 168
Source: DBTBS 4.1

Genes
Genes Synonyms Direction Genome position Function COG ID
ykyB
- 1474560..1475024

 

Operon evidence: Genome analysis
Reference: Fredrick KL & Helmann JD (1994)

Promoters

No Data

Terminator

Terminator sequence Absolute position Position from stop codon Free energy [kcal/mol] Downstream of
AAAAACAGCCGTGCCTCTTTCTGGCAACGGCTGTTTTTATTTATTCAA
     >>>>>>>>>>       <<<<<<<<<<<
1474524..1474551
9..36
-18.5
ykyB
